Propionates
Rattus norvegicus, Comparative Toxicogenomics Database, MeSH D011422

Interactions in context:
- GRM1 protein promotes the reaction [Propionates results in increased transport of Calcium] (PMID 24582715)

Effects on cell and tissue processes:
- Propionates results in increased cell death, in Motor Neurons (PMID 24582715)
